# bta-miR-206

Organism: Bos taurus
Source: miRTarBase
Content: experimentally tested microRNA to target interactions; genes are those of the organism named

Repressed targets with strong evidence (2):
- HDAC4 (histone deacetylase 4): Luciferase reporter assay, qRT-PCR, Western blot (site ACAUUCC, CAUUCCA); PMID 26424132
- LOC536229 (paired box protein Pax-7): Luciferase reporter assay; PMID 26424132
